Organism: Citrobacter koseri (strain ATCC BAA-895 / CDC 4225-83 / SGSC4696)

Member: Glycerol-3-phosphate dehydrogenase [NAD(P)+], gene gpsA (CKO_05065), UniProt A8ARJ5, EC 1.1.1.94
  dihydroxyacetone phosphate + NADH + H(+) => sn-glycerol 3-phosphate + NAD(+) [RHEA:11092]
  dihydroxyacetone phosphate + NADPH + H(+) => sn-glycerol 3-phosphate + NADP(+) [RHEA:11096]
  Location: Cytoplasm
  Evidence for the pathway: by sequence model

Pathway: glycerophospholipid metabolism (membrane lipid metabolism) in Citrobacter koseri (strain ATCC BAA-895 / CDC 4225-83 / SGSC4696).
